Organism: Homo sapiens
Source: CollecTRI
Content: signed transcription factor to target gene interactions collected from curated and text-mined resources

Repressed targets (2):
- FCGR3B (Fc gamma receptor IIIb): SIGNOR; PMID 11470777
- MYC (MYC proto-oncogene, bHLH transcription factor): ExTRI, NTNU curated; PMID 10383467

Targets with no sign in the literature, counted as activated by default (47):
- ADH1B (alcohol dehydrogenase 1B (class I), beta polypeptide): ExTRI; PMID 8132676
- AFP (alpha fetoprotein): ExTRI; PMID 18669658
- ALDOA (aldolase, fructose-bisphosphate A): ExTRI; PMID 16150558
- AP3B1 (adaptor related protein complex 3 subunit beta 1): ExTRI; PMID 12271125
- CALCA (calcitonin related polypeptide alpha): ExTRI; PMID 9427563
- CAMK2A (calcium/calmodulin dependent protein kinase II alpha): ExTRI; PMID 16157407
- CAV1 (caveolin 1): ExTRI; PMID 17014845
- CD34 (CD34 molecule): ExTRI; PMID 7565760
- CDH1 (cadherin 1): ExTRI; PMID 11912130
- CDKN2B (cyclin dependent kinase inhibitor 2B): ExTRI; PMID 1703797
- DMPK (DM1 protein kinase): ExTRI; PMID 22459146
- FCGR2B (Fc gamma receptor IIb): ExTRI; PMID 11470777
- FGF18 (fibroblast growth factor 18): ExTRI; PMID 17488195
- GADD45A (growth arrest and DNA damage inducible alpha): ExTRI; PMID 18350249
- GAL (galanin and GMAP prepropeptide): ExTRI; PMID 1915298
- GAST (gastrin): ExTRI; PMID 8943318
- GDNF (glial cell derived neurotrophic factor): ExTRI; PMID 21147986
- GFI1 (growth factor independent 1 transcriptional repressor): ExTRI; PMID 7789186
- HLA-A (major histocompatibility complex, class I, A): ExTRI; PMID 8657576
- HLA-E (major histocompatibility complex, class I, E): ExTRI; PMID 8568247
- IFNB1 (interferon beta 1): ExTRI; PMID 15474016
- IGF2 (insulin like growth factor 2): ExTRI; PMID 21812971
- IL2 (interleukin 2): ExTRI; PMID 9756940, 9796909
- IL3 (interleukin 3): ExTRI; PMID 8035792
- IL4 (interleukin 4): ExTRI; PMID 11687571
- INS (insulin): ExTRI; PMID 1454839, 19733567
- INSR (insulin receptor): ExTRI; PMID 22033326
- JAZF1 (JAZF zinc finger 1): ExTRI; PMID 21221781
- KRAS (KRas proto-oncogene, GTPase): ExTRI; PMID 9427563
- MYH10 (myosin heavy chain 10): ExTRI; PMID 10865841
- NPPA (natriuretic peptide A): ExTRI; PMID 9584153
- NTRK1 (neurotrophic receptor tyrosine kinase 1): ExTRI; PMID 17011544
- NXNL1 (nucleoredoxin like 1): ExTRI; PMID 19843539
- PLAGL1 (PLAG1 like zinc finger 1): ExTRI; PMID 9795221
- POLR2F (RNA polymerase II, I and III subunit F): ExTRI; PMID 23408857
- PTK6 (protein tyrosine kinase 6): ExTRI; PMID 11025666
- SCN1A (sodium voltage-gated channel alpha subunit 1): ExTRI; PMID 14521994
- SFTPC (surfactant protein C): ExTRI; PMID 15361364
- SLC11A1 (solute carrier family 11 member 1): ExTRI; PMID 12110671
- TERT (telomerase reverse transcriptase): ExTRI; PMID 20145034
- TFAP2A (transcription factor AP-2 alpha): ExTRI; PMID 10704285
- VDR (vitamin D receptor): ExTRI; PMID 23362234
- VPS4B (vacuolar protein sorting 4 homolog B): ExTRI; PMID 1915298
- YBEY (ybeY metalloendoribonuclease): ExTRI; PMID 19592062
- ZFP36 (ZFP36 zinc finger CCCH-type): ExTRI; PMID 7559666
- ZMAT3 (zinc finger matrin-type 3): ExTRI; PMID 21394102
- ZNF143 (zinc finger protein 143): ExTRI; PMID 23408857

Transcription factor: ZNF91 (zinc finger protein 91)
